ALDH4A1 (Homo sapiens): relations recorded in PathBank
The pairs below are inferred automatically from reactions and complexes. Any citations are for those, not for the pair itself.

ALDH4A1 catalyses a step that follows the step catalysed by AADAT; AASS; ALDH2; BCKDHA; BCKDHB; DBT; DLD; ECHS1; HADH; HADHA; HADHB; HSD17B10; MDH2; NNT; SLC25A12 [PMID 454616, 2088925, 14598172, 15663181]; SLC25A22 [PMID 454616, 2088925, 14598172, 15663181].
ALDH4A1 catalyses a step that precedes the step catalysed by AADAT; ALDH1B1; ALDH2; ALDH6A1; BCKDHA; BCKDHB; DBT; DLD [PMID 454616, 1542694, 2088925, 12372595, 15663181, 16436377]; ECHS1; HADH; HADHA; HADHB; HMGCS2; HSD17B10; MDH2.